Organism: Escherichia coli K-12 MG1655
Source: RegulonDB 14.5
Regulator type: small RNA
Targets: 5 genes (1 activated, 4 repressed, 0 both)
Sequences: binding site in capitals, flanks in lower case

Regulated transcription units and genes:
- fliR: fliR, flagellar biosynthesis protein FliR
    repressor, site acctgccaacGATGTTCCTgttttttcgt at 187.0 from the first gene; weak evidence (inferred from expression pattern). PMID 36354005
- fliG: fliG, flagellar motor switch protein FliG
    repressor, site tcatcgacgaGATGTTCCTgttcgagaat at 699.0 from the first gene; weak evidence (inferred from expression pattern). PMID 36354005
- fliI: fliI, flagellar export ATPase FliI
    repressor, site caggagtggtGTAATGACCACGCGCCTgactcgctgg at 5.0 from the first gene; weak evidence (inferred from expression pattern). PMID 36354005
- fliJ: fliJ, flagellar biosynthesis protein FliJ
    repressor, site catggtgcgcTGGCGACCCTGAaagatctggc at 24.5 from the first gene; weak evidence (inferred from expression pattern). PMID 36354005
- hofQ: hofQ, DNA utilization protein HofQ
    activator, site ctgatggtggATGACGTTCCggtagctcag at 89.5 from the first gene; weak evidence (inferred from expression pattern). PMID 36354005

Regulon: FimR2 regulon
Encoded by: fimR2
Also called: FimR2; sRNA_35
